gspt1l (ZFIN:ZDB-GENE-030131-4009)
Organism: Danio rerio
Type: Gene Ontology causal activity model

Annotated activities:
- gspt1l acts causally upstream of or within vasculature development [mutant phenotype: PMID 28285134]